Embryonic
Organism: Homo sapiens
Source: UniProt tissue, tissue

Members (9):
AFG2B, FRZB, NTF4, PRRX1, SAMD4B, SLC38A4, TRMT10A, USP9X, USP9Y